Text mining of the figure suggests these Homo sapiens genes: SET, HLA-DRB1, IDS

Caption: Summary of the workflow followed in the present study. For increased validity, subjects were divided randomly into discovery and test sets. After proteomic analysis of the plasma specimens, pathway annotation was performed for the discovery set proteins and their abundance was correlated with the respective plasma concentrations in the plasma proteome database. Differentially expressed proteins were defined with the following criteria: case/control ratio ≥ 2 or ≤ 0.5; Mann–Whitney p-value ≤ 0.05; protein identifications based on multiple peptides. The differentially expressed proteins with identical expression trend in both sets were shortlisted and extensive literature mining was performed. The resulting validated dataset consists of proteins previously found associated with CVD and novel findings to be further investigated in the context of CVD pathophysiology
Paper: Plasma proteomic analysis reveals altered protein abundances in cardiovascular disease. Vasiliki Lygirou, et al. J Transl Med. 2018;16:104. PMC5905170, F1
Pathway figure: Summary of the workflow followed in the present study
